#  shikimate:H+ symporter (Shikimate transporter, shiA, UniProt P76350)

Organism: Escherichia coli K-12

## Function
Involved in transporter activity. Specific function unknown.

## Transport
Shikimic acid: Periplasmic Space => Cytosol; Hydrogen Ion: Periplasmic Space => Cytosol; transporter in Inner Membrane